MNXR133005: reaction in the MetaNetX namespace

Reaction: 2-Phenylpropionaldoxime (MNXM166009) = 2-Phenylpropiononitrile (MNXM166010) + H2O (WATER)
Mass and charge balanced.
Compounds:
- 2-Phenylpropionaldoxime (MNXM166009; sabiorkM:20792), C9H11NO, charge 0, SMILES CC(/C=N/O)C1=CC=CC=C1
- 2-Phenylpropiononitrile (MNXM166010; sabiorkM:20793), C9H9N, charge 0, SMILES CC(C#N)C1=CC=CC=C1
- H2O (WATER; mnx:WATER), H2O, charge 0, SMILES [H]O[H]
EC numbers: 4.3.1

The same reaction in each source database:
- SABIO-RK 6861: 2-Phenylpropionaldoxime = H2O + 2-Phenylpropiononitrile
